Enzyme class EC 1.12.7.-: Oxidoreductases > Acting on hydrogen as donors > With an iron-sulfur protein as acceptor

Members:

- EC 1.12.7.1: Transferred entry: 1.12.7.2 (ferredoxin hydrogenase)
- EC 1.12.7.2: ferredoxin hydrogenase. H2 + 2 oxidized [2Fe-2S]-[ferredoxin] = 2 reduced [2Fe-2S]-[ferredoxin] + 2 H(+)
